hsa-let-7f-5p
Homo sapiens, DIANA-TarBase

Experimentally supported targets (480):
SLC19A2, HOOK1, DST, HIPK2, EDEM3, B4GAT1, RNF217, ZNF852, CNTRL, NUP58, BLNK, HAPSTR1, PSMB2, FBXO6, ITSN2, SLC30A7, ANP32E, FBXL14, RNF111, FBXL5, CCL7, PTPN14, OXA1L, MCM3AP, CTD-2368P22.1,
SLC29A1, HTT, NUP153, TAB2, ATG16L1, SYT16, RALY, CDV3, SYNJ2, ALOX5, RABEP1, GOLT1B, GPD2, MYO5A, ENSG00000255103, SEC16A, NHLRC3, BRAF, PHF19, RBMS2, PDE4DIP, KLF10, RICTOR, MT-ND5, NEMP1,
VPS54, AEN, MAML3, CLDN12, KDM6B, STX3, PEX11B, ZNF516, KIF5C, SMC1A, CHST3, GGA2, NUDT4, NCOR1, RAP1GDS1, ALDOA, ARHGAP28, ANKRD52, TAB3, RB1CC1, MYO1E, NCOR2, IKZF2, RPAP1, FOXN2,
ROR2, CCND1, TIA1, MARS2, GARS1, CBX5, UBAP2, MAP3K2, ATP8B3, RNF167, EHMT1, EPG5, GMFB, FCHO2, SIK1, CDK13, VPS13C, ITGAV, STARD13, SEMA4C, MAGI2, NCKAP5L, TNFSF9, UAP1, CXXC5,
B4GALT5, RAB11FIP2, LRP1, ATP6V1C1, CNKSR3, PRMT2IP, DIP2B, PHLDB2, RTRAF, PIEZO2, PIGM, MTMR14, RBPJ, FNIP2, GEMIN4, FARP2, RHOBTB3, PREX1, ATP6V1G1, ARHGEF7, ZNF451, FHIP2A, MOAP1, PARP1, FAM43A,
DICER1, NARF, LARP1, CCDC71L, TTI1, CTSA, EIF4E2, API5, ZFHX2, NDUFV3, DHTKD1, WIPI1, SERTAD2, KIF2A, GPATCH8, ZFHX4, ATG9A, STAT3, GPR63, FLII, DNASE1, THBS1, CTPS2, PXT1, PAPOLA,
TGFBR3, HMGA2, TTC17, JMJD1C, PPP2CA, IFITM10, DYNC1H1, ADAM9, SNRNP200, MOB1B, DUSP10, ABCA2, TTLL11, PLEC, YOD1, IGF1R, QARS1, ABT1, MTUS2, KPNA5, TET3, TALDO1, XPO1, MED19, BPTF,
FUCA1, S100PBP, SLC37A4, CKAP4, PCGF3, YAP1, FBN1, BACH1, STAMBP, UBE2D3, NNT, FANCM, TBC1D9, CD80, KDM6A, PEDS1-UBE2V1, SLC4A5, LRBA, PLCB4, MIEF1, FAM222B, RNFT1, EIF4EBP2, BIRC3, PRKAB2,
PTPN6, CNOT1, SOBP, WDR37, SHLD2, SLC43A3, NIPA1, ELL2, GLB1, SOCS7, HUWE1, H1-10, SKIL, ZNF121, MTMR9, WASF2, ERRFI1, RTKN, WSB1, PFKFB3, NT5C2, MSH6, KPNA2, HOXA9, SLC5A6,
TNFRSF11A, ZNF589, FIGN, RIMOC1, WDR81, SRGN, UBR2, MEAK7, NCOA6, MYCBP2, H2AZ2, EIF3D, GPHN, GDAP2, KLHL24, CMKLR1, BRMS1L, POLR3D, PLD3, NR4A1, TNFSF10, PDHX, EIF2AK4, IGF2BP1, PPP1CA,
THOC5, SF3B1, PRKAA1, CCND2, LAMC3, MAP2K4, CNOT7, TSPAN3, GATM, RUFY3, CLUH, RBPMS, MLLT10, MAPKAP1, STK4, ACVR1C, ZNF217, BRWD1, KLHL42, NAA30, ACTR3, CDKN1A, TSPAN14, NAP1L1, YTHDC2,
CALU, ELK4, INPP5F, UBE2K, LRGUK, FBXO11, USP47, ZFYVE26, RANBP2, PLAGL1, MELTF, TRIM25, NEK9, PRDM2, RIMKLA, DROSHA, KHSRP, TRAK1, COPB2, DLGAP4, ZNF792, AP3M1, MAVS, KMT2B, FAR1,
DOT1L, PDPR, IFI44L, RFTN1, TRAPPC1, FSTL1, GBF1, NBEAL2, CREB3L2, TMPO, BBX, CRYBG3, TGIF1, TNRC6A, LEPROTL1, SH3TC1, SENP5, HOMER2, TBX3, QNG1, SPATA2, GPR137C, TSC22D3, MYCBP, MUC16,
CUL2, IL6R, ARID1B, GPR85, RC3H2, COIL, SLCO5A1, EIF2AK1, PPP2R5D, KMT2D, HIVEP2, ZFHX3, INSR, SLC31A1, SLC16A3, NFAT5, MIB1, ABCF1, UBAP2L, TGOLN2, ATP13A3, PPP4C, GNG5, DPH3, TSC1,
DUSP2, NXF1, PDCD4, CBL, PCDHAC2, XPR1, PATL1, PRDM4, IRGQ, VEZT, RAB3GAP2, MAP3K1, PCM1, SERINC3, MED13L, RBMS1, ZNF691, P4HA2, COL1A1, MBTPS2, TSC22D2, CELSR3, TPP2, ZBTB32, TSPYL1,
EYA3, LCOR, SOX5, SP1, MAPK6, TAF5L, NLK, PRDM5, EML1, OXSR1, LEPROT, CCNJ, REV3L, HSP90B1, ZNF644, GNS, TPR, DDHD1, VGLL3, PPP1R15B, GLRX5, TRRAP, ATP6V1F, PTGS2, ILRUN,
IGDCC4, DUSP4, RDX, FZD3, SLC41A2, PARD3, LRIG3, RRM2, UBASH3B, HIF1AN, SERPINA3, CPD, PDS5A, CRY2, ABCC8, ZSWIM6, DUSP5, PSD3, ZDHHC6, STK40, TMEM132B, IGF2BP2, COL4A2, MTMR12, IRS2,
SMARCC1, SERPINH1, COQ10B, RPUSD3, RGS17, FOXP1, FNDC3A, CPEB4, XKR7, PLEKHA8, SFSWAP, CYC1, ACBD5, C6orf62, NAV1, CEP290, PBX3, GLS, TMPRSS2, FAM13A, MED6, USP10, AKR1A1, LDB2, PNKD,
ARID3A, TENT2, DCP2, CNOT8, DDX6, BMP5, MED12, CHD9, UBE2G2, JAK1, MDM4, ZBTB5, MOB1A, GXYLT1, WDR48, ZFR, CLASP1, GGA3, PKD1, ATP2A2, FADS3, TRIM32, RNF44, SLC35D2, ERCC6,
TNFAIP1, HMGCS1, FZD2, SYNCRIP, RBM19
